aqp3a (ZFIN:ZDB-GENE-040426-2826)
GO-CAM causal activity model. Organism: Danio rerio.

Annotated activities:
- aqp3a has arsenite transmembrane transporter activity [PMID 19939263]
- aqp3a has glycerol transmembrane transporter activity [PMID 19939263]
- aqp3a acts causally upstream of or within late stripe melanocyte differentiation [PMID 28506994]
- aqp3a has urea transmembrane transporter activity [PMID 20149227]
- aqp3a has water transmembrane transporter activity [PMID 20149227]